Organism: Homo sapiens
Location: Cytoplasm; Golgi apparatus membrane; Peripheral membrane protein; Peripheral membrane protein; Cytoplasmic vesicle; Cytoplasmic side; Cytoplasmic side; COPI-coated vesicle membrane
General function: Involved in binding
Specific function: The coatomer is a cytosolic protein complex that binds to dilysine motifs and reversibly associates with Golgi non- clathrin-coated vesicles, which further mediate biosynthetic protein transport from the ER, via the Golgi up to the trans Golgi network. Coatomer complex is required for budding from Golgi membranes, and is essential for the retrograde Golgi-to-ER transport of dilysine-tagged proteins. In mammals, the coatomer can only be recruited by membranes associated to ADP-ribosylation factors (ARFs), which are small GTP-binding proteins; the complex also influences the Golgi structural integrity, as well as the processing, activity, and endocytic recycling of LDL receptors
Domains: Adaptin_N (PF01602), Coatamer_beta_C (PF07718)

Associated metabolites:
Guanosine triphosphate

Gene Ontology:
Component: copi vesicle coat; vesicle coat; membrane coat; protein complex; macromolecular complex; cytoplasm; intracellular part; cell part
Function: binding; structural molecule activity; protein binding
Process: transport; protein transport; intracellular protein transport; establishment of localization; vesicle-mediated transport

References:
PMID 15489334, PMID 11230166, PMID 7982906, PMID 18556652

Protein: Coatomer subunit beta (gene COPB1, UniProt P53618, HMDBP08331, locus 11p15.2); also called Beta-COP, Beta-coat protein